Pathway figure: Compounds and drugs involved in cardioprotection, highlighting their molecular targets
Paper: Insights in ischemia/reperfusion injury and cardioprotection: neglected and emerging pathways and therapeutic targets for a personalized therapy. Pasquale Pagliaro, et al. Basic Res Cardiol. 2026 Mar 13;121(3). PMC13186818, F2
Possible Homo sapiens genes, matched automatically to the figure's text: MTOR, JAK2, STAT3, RIPK1, RIPK3, MLKL, NLRP3

Caption: Schematic representation of compounds and drugs involved in cardioprotection, highlighting their molecular targets. The targets illustrated include autophagy and autosis, ferroptosis, necroptosis, parthanatos, pyroptosis, and mitochondria. Arrows indicate the modulation of each pathway by specific compounds, emphasizing their potential therapeutic roles in cardioprotection. AMPK AMP-activated protein kinase, CaMKII calcium/calmodulin-dependent protein kinase II, JAK2 janus kinase 2, JNK jun N-terminal kinase, MEKK1 mitogen-activated protein kinase kinase kinase 1, MLKL mixed lineage kinase domain-like protein, mPTP mitochondrial permeability transition pore, mTOR mammalian target of rapamycin, NLRP3 NLR family pyrin domain containing 3 protein, PARP-1 Poly(ADP-ribose) polymerase 1, RIPK1 receptor-interacting protein kinase 1, RIPK3 receptor-interacting protein kinase 3, STAT3 signal transducer and activator of transcription 3
